Organism: Homo sapiens
Category: Drug Action

Compounds and other labels in the diagram
Ardeparin

Pathway: Ardeparin Drug Metabolism Action Pathway (PW144532)